ly97.3 (ZFIN:ZDB-GENE-170621-3)
Organism: Danio rerio
Type: Gene Ontology causal activity model

Annotated activities:
- ly97.3 has lipopolysaccharide binding [direct assay: PMID 27980020]
- ly97.3 acts causally upstream of or within response to lipopolysaccharide [direct assay: PMID 27071517]
- ly97.3 acts causally upstream of or within defense response to Gram-negative bacterium [direct assay: PMID 27980020]